EC 4.2.3.72: alpha-gurjunene synthase (BRENDA)
Reaction: (2E,6E)-farnesyl diphosphate = (-)-alpha-gurjunene + diphosphate
Class: Lyases > Carbon-oxygen lyases > Acting on phosphates

Schmidt, C.O.; Bouwmeester, H.J.; Buelow, N.; Koenig, W.A. Isolation, characterization, and mechanistic studies of (-)-alpha-gurjunene synthase from Solidago canadensis (1999), Arch. Biochem. Biophys., 364, 167-177.
Organisms: Solidago canadensis
Substrates and products: (2E,6E)-farnesyl diphosphate -> (-)-alpha-gurjunene + diphosphate (initial step is the formation of a germacrenyl cation after abstraction of the diphosphate group. Internal shifts of electron pairs lead to the patchoulenyl cation, which then undergoes a double 1,2-hydride shift. Rearrangement leads to the aromadendrenyl cation, which then undergoes a 1,2-hydride shift. Abstraction of a proton by the enzyme yields isoledene, which is reprotonated at the active site of the enzyme. At this junction two proton abstractions are possible, one leading to (-)-alpha-gurjunene and the other to (+)-gamma-gurjunene; product: product ratio 91% (-)-alpha-gurjunene and 9% (+)-gamma-gurjunene)
Metals and ions: Mg2+ (required)
KM: 0.0055 mM for (2E,6E)-farnesyl diphosphate (pH 7.0, 30°C)
Specific activity: 49.9 µmol/min/mg (pH 7.0, 30°C)
Subunits: monomer (1 * 60000, SDS-PAGE)
Molecular weight: 48000 Da (gel filtration); 60000 Da (1 * 60000, SDS-PAGE)
pH optimum: 7.8 (presence of Mg2+)

Hsieh, H.; Ma, L.; Wang, S.; Chu, F. Cloning and expression of a sesquiterpene synthase gene from Taiwania cryptomerioides (2015), Holzforschung, 69, 1041-1048 .
Organisms: Taiwania cryptomerioides
Natural substrates and products: (2E,6E)-farnesyl diphosphate -> alpha-gurjunene + diphosphate
Substrates and products: no activity with geranyl diphosphate and geranylgeranyl diphosphate
Expression: enzyme expression is not affected by jasmonic acid treatment and physical wounding; up-regulated (enzyme expression in leaves is enhanced 61fold by 0.1 mM salicylic acid after 2 h)
Source tissue: cone; flower (female flower); leaf (highest expression in young leaves); the enzyme is absent in male flowers, phloem, xylem, bark, root, and 22-day-old seedlings
Subunits: x * 70200, calculated from amino acid sequence
pI: 5.1 (calculated from amino acid sequence)
Cloning: expressed in Escherichia coli BL21(DE3) cells
Names used: GUR